Text mining of the figure suggests these Homo sapiens genes: ATF6, ATF4, MTOR, UNK, BECN1, MAP1LC3B
Text mining of the figure suggests these Mus musculus genes: Atf6, Atf4, Mtor, Unk, pr, Becn1, Map1lc3b

Caption: ROS‐mediated cellular stress response: (1) mild accumulation of ROS inhibits NADPH oxidase activity. (2) Mild accumulation of ROS activates antioxidant defence system which involves activation of transcription factors including NF‐kB, Nrf‐1 and AP‐1 which in turn upregulates expression of thioredoxin reductase, glutathione peroxidase, SOD, etc., which can suppress further accumulation of ROS. (3) Mild accumulation of ROS activates ER stress through affecting IRE6, ATF6 and PERK. PERK in turn inhibits general protein synthesis and ATF4 and functional XBP‐1 promote chaperon transcription, UPR genes and ERAD genes which can protect cells against accumulated ROS. (4) Mild accumulation of ROS can directly induce autophagy through inhibition of mTORC. (5) Mild accumulation of ROS can upregulate expression of HSP70 which can affect protein folding, proteasome activation and induction of autophagy. (6) Mild accumulation of ROS can also activate JNK and after that c‐JUN which can in turn activate BECN1, Atg4 and MAP1LC3B genes expressions, most important proteins involved in autophagy. ROS can also inhibit PI3K pathway and modulate autophagy. Finally, mild accumulation of ROS can induce specific decrease in RNA stability and result in mitochondrial activity shut down
Paper: Cellular stress response to extremely low‐frequency electromagnetic fields (ELF‐EMF): An explanation for controversial effects of ELF‐EMF on apoptosis. Mojdeh Barati, et al. Cell Prolif. 2021 Dec;54(12):e13154. PMC8666288, F2
Pathway figure: Cellular stress response to extremely low‐frequency electromagnetic fields (ELF‐EMF): An explanation for controversial effects of ELF‐EMF on apoptosis
